Gautam2020-Metabolic network of Thermotoga sp. Strain RQ7 (BioModels BIOMD0000001092): Methane metabolism
Organism: Thermotoga sp. RQ7
9 reactions and 9 genes.
The model assigns no subsystems; reactions are grouped by the KEGG pathway of their KEGG reaction, so a group may be only a fragment of its pathway.

1. Glycine hydroxymethyltransferase, reversible (GHMT2r), EC 2.1.2.1
   L-Serine + 5,6,7,8-Tetrahydrofolate ⇌ Glycine + H2O + 5,10-Methylenetetrahydrofolate  (cytosol)
   Genes: TRQ7_RS01050
   Rhea 15481, 15483; KEGG R00945; MetaNetX MNXR100142

2. D fructose 1 6 bisphosphate D glyceraldehyde 3 phosphate lyase glycerone phosphate forming c (FBA), EC 4.1.2.13
   D fructose 1 6 bisphosphate ⇌ Glycerone_phosphate + Glyceraldehyde3_phosphate  (cytosol)
   Genes: TRQ7_RS03265
   Rhea 14729, 14732; KEGG R01068; MetaNetX MNXR99459

3. Malate dehydrogenase (MDH), EC 1.1.1.37, 1.1.1.299
   L_Malate + NAD ⇌ H + NADH; Nicotinamide adenine dinucleotide - reduced + Oxaloacetate  (cytosol)
   Genes: TRQ7_RS05350
   Rhea 21432, 21433; KEGG R00342; MetaNetX MNXR101439

4. Hydroxypyruvate reductase (NADH) (HPYRRx), EC 1.1.1.26, 1.1.1.29, 1.1.1.81
   H + Hydroxypyruvate + NADH; Nicotinamide adenine dinucleotide - reduced ⇌ (R)-Glycerate + NAD  (cytosol)
   Genes: TRQ7_RS07315
   Rhea 17906, 17907; KEGG R01388; MetaNetX MNXR100325

5. Glycerate kinase (GLYCK2), EC 2.7.1.31, 2.7.1.165
   ATP + (R)-Glycerate → 2 Phospho D glycerate + ADP + H  (cytosol)
   Genes: TRQ7_RS07210
   Rhea 27380, 27378; KEGG R08572; MetaNetX MNXR100329

6. 2 Phospho D glycerate 2 3 phosphomutase c (PGM), EC 5.4.2.1, 5.4.2.11, 5.4.2.12
   2 Phospho D glycerate ⇌ 3_Phosphoglycerate  (cytosol)
   Genes: TRQ7_RS06160
   Rhea 15902, 15903; KEGG R01518; MetaNetX MNXR102547

7. 2 phospho D glycerate hydro lyase phosphoenolpyruvate forming c (ENO), EC 4.2.1.11
   2 Phospho D glycerate ⇌ H2O + Phosphoenolpyruvate  (cytosol)
   Genes: TRQ7_RS00250
   Rhea 10166, 10165; KEGG R00658; MetaNetX MNXR97932

8. Phosphate acetyl/butaryl transferase (PTAr), EC 2.3.1.8
   Acetyl_CoA + Phosphate ⇌ Acetylphosphate + CoA  (cytosol)
   Genes: TRQ7_RS08535
   Rhea 19521, 19523; KEGG R00230; MetaNetX MNXR103319

9. ATP acetate phosphotransferase c (ACKr), EC 2.7.2.15, 2.7.2.1
   ATP + Acetate ⇌ ADP + Acetylphosphate  (cytosol)
   Genes: TRQ7_RS03465
   Rhea 11354, 11355; KEGG R00315; MetaNetX MNXR95269

Genes: TRQ7_RS07315, TRQ7_RS07210, TRQ7_RS01050, TRQ7_RS03265, TRQ7_RS06160, TRQ7_RS00250, TRQ7_RS05350, TRQ7_RS08535, TRQ7_RS03465